5,3'-dihydroxy-3,6,7,4',5'-pentamethoxyflavone
Rattus norvegicus, Comparative Toxicogenomics Database, MeSH C521155

Interactions in context:
- 5,3'-dihydroxy-3,6,7,4',5'-pentamethoxyflavone inhibits the reaction [Streptozocin results in decreased expression of CAT protein] (PMID 25986969)

Effects on cell and tissue processes:
- 5,3'-dihydroxy-3,6,7,4',5'-pentamethoxyflavone inhibits the reaction [Streptozocin affects glutathione metabolic process], in Retina (PMID 25986969)
- 5,3'-dihydroxy-3,6,7,4',5'-pentamethoxyflavone inhibits the reaction [[Streptozocin affects glutathione metabolic process] which results in decreased abundance of Glutathione], in Retina (PMID 25986969)
- 5,3'-dihydroxy-3,6,7,4',5'-pentamethoxyflavone inhibits the reaction [Streptozocin results in increased lipid oxidation], in Retina (PMID 25986969)
- 5,3'-dihydroxy-3,6,7,4',5'-pentamethoxyflavone inhibits the reaction [Streptozocin results in increased non-phosphorylated glucose metabolic process], in Retina (PMID 25986969)
- 5,3'-dihydroxy-3,6,7,4',5'-pentamethoxyflavone inhibits the reaction [[Streptozocin results in increased non-phosphorylated glucose metabolic process] which results in increased abundance of Sorbitol], in Retina (PMID 25986969)
- 5,3'-dihydroxy-3,6,7,4',5'-pentamethoxyflavone inhibits the reaction [Streptozocin results in decreased positive regulation of glutathione peroxidase activity], in Retina (PMID 25986969)
- 5,3'-dihydroxy-3,6,7,4',5'-pentamethoxyflavone inhibits the reaction [Streptozocin results in decreased positive regulation of superoxide dismutase activity], in Retina (PMID 25986969)
- 5,3'-dihydroxy-3,6,7,4',5'-pentamethoxyflavone inhibits the reaction [Streptozocin results in increased protein oxidation], in Retina (PMID 25986969)
- 5,3'-dihydroxy-3,6,7,4',5'-pentamethoxyflavone inhibits the reaction [Streptozocin results in increased sorbitol biosynthetic process], in Retina (PMID 25986969)
